Biosynthesis of siderophore group nonribosomal peptides

ModelSEED model template for mycobacteria. Each reaction is followed by the functional roles that bring it into a model.

Chorismate <=> Isochorismate (rxn01258; conditional)
  requires: Menaquinone-specific isochorismate synthase (EC 5.4.4.2) OR Isochorismate synthase (EC 5.4.4.2) of siderophore biosynthesis OR Isochorismate synthase (EC 5.4.4.2) OR isochorismate synthase (EC 5.4.4.2)
H2O + Isochorismate => Pyruvate + 2,3-Dihydroxy-2,3-dihydrobenzoate (rxn02177; conditional)
  requires: Isochorismatase (EC 3.3.2.1) [enterobactin] siderophore OR Isochorismatase (EC 3.3.2.1)
NAD + 2,3-Dihydroxy-2,3-dihydrobenzoate => NADH + H+ + 2,3-Dihydroxybenzoate (rxn01094; conditional)
  requires: 2,3-dihydro-2,3-dihydroxybenzoate dehydrogenase (EC 1.3.1.28) [enterobactin] siderophore
Isochorismate => Pyruvate + SALC (rxn04454; conditional)
  requires: Spore photoproduct lyase (EC 4.1.99.-)